Moore2023 - Gloeocapsopsis dulcis model  (BioModels MODEL2303050001): Butirosin and neomycin biosynthesis
Organism: Gloeocapsopsis dulcis
1 reaction.
The model assigns no subsystems; reactions are grouped by the KEGG pathway of their KEGG reaction, so a group may be only a fragment of its pathway.

reaction | equation | compartment | EC | gene rule | PMID
ATP:D-glucose 6-phosphotransferase | ATP + D-Glucose -> ADP + H+ + D-glucose-6-phosphate | cytosol | 2.7.1.2, 2.7.1.1 | - | -